One subsystem of OptFlux repository model iVS941, a genome-scale metabolic model of Methanosarcina acetivorans C2A: 23 reactions and 32 genes.
The model file names no subsystems; reactions are grouped by the subsystem or pathway that their identifiers have in BiGG, VMH, KEGG or MetaCyc, so a group may be only a fragment of its pathway.

1. acetate reversible transport via proton symport
   Acetate [extra_organism] + H [extra_organism] ⇌ Acetate [cytosol] + H [cytosol]

2. Alanine Sodium symporter
   L Alanine [extra_organism] + Sodium [extra_organism] ⇌ L Alanine [cytosol] + Sodium [cytosol]
   Genes: MA_RS14880

3. Biotin uptake
   Biotin [extra_organism] + H [extra_organism] → Biotin [cytosol] + H [cytosol]

4. Cob 1 alamin transport via ABC system, EC 3.6.3.33
   ATP [cytosol] + Cob I alamin [extra_organism] + H2O [cytosol] → ADP [cytosol] + Cob I alamin [cytosol] + H [cytosol] + Phosphate [cytosol]

5. CO2 transporter via diffusion
   CO2 [extra_organism] ⇌ CO2 [cytosol]

6. Cobalt transport via ABC system
   ATP [cytosol] + Co2 [extra_organism] + H2O [cytosol] → ADP [cytosol] + Co2 [cytosol] + H [cytosol] + Phosphate [cytosol]
   Genes: MA_RS02075 or MA_RS04530 or MA_RS09070 or MA_RS18545 or MA_RS20975 or MA_RS20985 or MA_RS22690 or (MA_RS22695 and cbiQ) or cbiQ or (MA_RS18555 and MA_RS02075) or MA_RS04530 or MA_RS07360 or MA_RS09070 or MA_RS18545 or MA_RS20975 or MA_RS20985 or MA_RS22690 or (MA_RS22695 and cbiQ) or cbiQ

7. CO transporter via diffusion
   Carbon monoxide CO [cytosol] ⇌ Carbon monoxide CO [extra_organism]

8. L cysteine reversible transport via proton symport
   L Cysteine [extra_organism] + H [extra_organism] ⇌ L Cysteine [cytosol] + H [cytosol]

9. Glycoaldehydye reversible transport
   Glycolaldehyde [extra_organism] ⇌ Glycolaldehyde [cytosol]

10. glycine reversible transport via sodium symport
   Glycine [extra_organism] + Sodium [extra_organism] ⇌ Glycine [cytosol] + Sodium [cytosol]
   Genes: MA_RS14880

11. H2O transport via diffusion
   H2O [extra_organism] ⇌ H2O [cytosol]

12. h2s transport diffusion
   Hydrogen sulfide [extra_organism] ⇌ Hydrogen sulfide [cytosol]

13. H /K gastric/non gastric P ATPase and ABC ATPase, EC 3.6.3.10, 3.6.3.12
   ATP [cytosol] + H2O [cytosol] + potassium [extra_organism] → ADP [cytosol] + H [extra_organism] + potassium [cytosol] + Phosphate [cytosol]
   Genes: MA_RS20865

14. potassium reversible transport via proton symport
   H [extra_organism] + potassium [extra_organism] ⇌ H [cytosol] + potassium [cytosol]
   Genes: MA_RS16260 or MA_RS20770 or MA_RS07685 or MA_RS07700 or MA_RS11450

15. potassium transport in via proton symport
   H [extra_organism] + potassium [extra_organism] → H [cytosol] + potassium [cytosol]
   Genes: MA_RS16615

16. Methanol diffusion
   Methanol [extra_organism] ⇌ Methanol [cytosol]

17. Nicotinic acid uptake
   Nicotinate [extra_organism] → Nicotinate [cytosol]

18. Na /K exchanging ATPase, EC 3.6.3.9
   ATP [cytosol] + H2O [cytosol] + potassium [extra_organism] + Sodium [cytosol] → ADP [cytosol] + H [cytosol] + potassium [cytosol] + Sodium [extra_organism] + Phosphate [cytosol]
   Genes: MA_RS08700 or MA_RS13005 or MA_RS14860 or MA_RS21300 or MA_RS22895

19. sodium proton antiporter H NA is 1 1
   H [extra_organism] + Sodium [cytosol] ⇌ H [cytosol] + Sodium [extra_organism]
   Genes: MA_RS15810 or MA_RS13715 or MA_RS21305

20. ammonia reversible transport
   Ammonium [extra_organism] ⇌ Ammonium [cytosol]
   Genes: MA_RS20450 or MA_RS20455 or MA_RS21960

21. Pantothenate reversible transport via proton symport
   H [extra_organism] + R Pantothenate [extra_organism] ⇌ H [cytosol] + R Pantothenate [cytosol]

22. L proline transport in via proton symport
   H [extra_organism] + L Proline [extra_organism] → H [cytosol] + L Proline [cytosol]
   Genes: MA_RS06815 or MA_RS01485

23. pyruvate reversible transport via proton symport
   H [extra_organism] + Pyruvate [extra_organism] ⇌ H [cytosol] + Pyruvate [cytosol]

Genes: MA_RS14880, MA_RS02075, MA_RS04530, MA_RS09070, MA_RS18545, MA_RS20975, MA_RS20985, MA_RS22690, MA_RS22695, cbiQ, MA_RS18555, MA_RS07360, MA_RS20865, MA_RS16615, MA_RS16260, MA_RS20770, MA_RS07685, MA_RS07700, MA_RS11450, MA_RS08700, MA_RS13005, MA_RS14860, MA_RS21300, MA_RS22895, MA_RS15810, MA_RS13715, MA_RS21305, MA_RS20450, MA_RS20455, MA_RS21960, MA_RS06815, MA_RS01485

Subsystem: Transport, extracellular